L-valine biosynthesis in Nostoc punctiforme (strain ATCC 29133 / PCC 73102)

Class: Amino-acid biosynthesis

Sub-pathway: L-valine from pyruvate
Step 2 of 4: Ketol-acid reductoisomerase (NADP(+)), gene ilvC (Npun_F3618), UniProt B2J2U6, EC 1.1.1.86
  (2R)-2,3-dihydroxy-3-methylbutanoate + NADP(+) = (2S)-2-acetolactate + NADPH + H(+) [RHEA:22068]
  (2R,3R)-2,3-dihydroxy-3-methylpentanoate + NADP(+) = (S)-2-ethyl-2-hydroxy-3-oxobutanoate + NADPH + H(+) [RHEA:13493]
  Cofactors: Mg(2+)
  Evidence for the pathway: by sequence model
Step 3 of 4: Dihydroxy-acid dehydratase, gene ilvD (Npun_R3783), UniProt B2J456, EC 4.2.1.9
  (2R)-2,3-dihydroxy-3-methylbutanoate => 3-methyl-2-oxobutanoate + H2O [RHEA:24809]
  (2R,3R)-2,3-dihydroxy-3-methylpentanoate => (S)-3-methyl-2-oxopentanoate + H2O [RHEA:27694]
  Cofactors: [2Fe-2S] cluster, Mg(2+)
  Function: Functions in the biosynthesis of branched-chain amino acids. Catalyzes the dehydration of (2R,3R)-2,3-dihydroxy-3-methylpentanoate (2,3-dihydroxy-3-methylvalerate) into 2-oxo-3-methylpentanoate (2-oxo-3-methylvalerate) and of (2R)-2,3-dihydroxy-3-methylbutanoate (2,3-dihydroxyisovalerate) into 2-oxo-3-methylbutanoate (2-oxoisovalerate), the penultimate precursor to L-isoleucine and L-valine, respectively.
  Evidence for the pathway: by sequence model
